ethene biosynthesis III (microbes) (MetaCyc pathway; reactions matched in BKMS-react)

- ferric-chelate reductase (NADH) (EC 1.16.1.7) [Saccharomyces cerevisiae S288C FRE8; Arabidopsis thaliana FRO1, FRO2, FRO3, FRO4, FRO5, FRO6, FRO7, FRO8]: siderophore-bound Fe(II) + NAD+ + H+ = siderophore-bound Fe(III) + NADH
   note: natural substrates
   ids: MetaCyc FERRIC-CHELATE-REDUCTASE-RXN
- no enzyme assigned: siderophore-bound Fe(II) + H+ = siderophore + Fe2+
   note: natural substrates
   ids: MetaCyc RXN-14960
- methionine transaminase (EC 2.6.1.88) [Escherichia coli K-12 ybdL; Arabidopsis thaliana BCAT3, BCAT4, ISS1]: L-methionine + 2-oxo carboxylate = 4-(methylsulfanyl)-2-oxobutanoate + proteinogenic amino acid
   note: natural substrates, generic, protein
   ids: MetaCyc R15-RXN
- no enzyme assigned: hydrogen peroxide + Fe2+ = hydroxyl radical + OH- + Fe3+
   note: This reaction, which involves hydrogen peroxide and ferrous iron and produces a hydroxyl radical, is known as the Fenton reaction, and was suggested by Haber and Weiss in the 1930s.; natural substrates
   ids: MetaCyc RXN-12540
- no enzyme assigned: dioxygen + Fe2+ = superoxide + Fe3+
   note: natural substrates
   ids: MetaCyc RXN-12541
-  (EC SPONTANEOUS): 4-(methylsulfanyl)-2-oxobutanoate + hydroxyl radical = ethene + methanethiol + CO2
   note: This spontaneous reaction is driven by hydroxyl radicals, which are generated from molecular oxygen by the action of an |FRAME: MONOMER-16774| |CITS: [3541827][2792734][Ogawa90]|. It should be noted that the reaction is not balanced for charge, suggesting it is not complete.; natural substrates
   ids: MetaCyc RXN-12539
- superoxide dismutase (EC 1.15.1.1) [Homo sapiens CYGB, SOD1, SOD3, SOD2; Mus musculus Cygb, Sod1, Sod3, Sod2; Saccharomyces cerevisiae S288C SOD1, SOD2; Escherichia coli K-12 sodC, sodB, sodA; Arabidopsis thaliana CSD1, CSD2, CSD3, FSD1, FSD2, FSD3, MSD1, MSD2; Bacillus subtilis subsp. subtilis str. 168 sodF, sodA]; nitrite reductase (NO-forming) (EC 1.7.2.1): 2 superoxide + 2 H+ = O2 + H2O2
   note: natural substrates
   ids: KEGG R00275; MetaCyc SUPEROX-DISMUT-RXN; BRENDA BR40380
Gene names in square brackets are Swiss-Prot proteins with that EC number.